Reactions and enzymes of one metabolic pathway
- 3beta-hydroxy-DELTA5-steroid dehydrogenase (EC 1.1.1.145) [Homo sapiens HSD3B1, HSD3B2; Mus musculus Hsd3b1, Hsd3b2, Hsd3b3, Hsd3b6]: sitosterol + NAD+ = 3-oxo-24-ethyl-cholest-5-ene + NADH + H+
   note: natural substrates
   ids: MetaCyc RXN-12789; BRENDA BS424082
- propanoyl-CoA C-acyltransferase (EC 2.3.1.176) [Homo sapiens SCP2; Mus musculus Scp2]: 3-oxochol-4-en-24-oyl-CoA + propanoyl-CoA = 3,24-dioxocholest-4-en-26-oyl-CoA + coenzyme A
   note: natural substrates
   ids: MetaCyc RXN-12706
-  (EC 1.3.99): 3-oxochol-4-en-24-oyl-CoA + oxidized electron carrier = 3-oxochol-4,22-dien-24-oyl-CoA + reduced two electron carrier
   note: natural substrates, generic
   ids: MetaCyc RXN-12707
-  (EC 1.3.99): 3-oxo-23,24-bisnorchol-4-en-22-oyl-CoA + oxidized electron carrier = 3-oxo-23,24-bisnorchol-4,17(20)-dien-22-oyl-CoA + reduced two electron carrier
   note: natural substrates, generic
   ids: MetaCyc RXN-12743
-  (EC 1.3.99): 3-oxo-24-ethyl-cholest-4-en-26-oyl-CoA + oxidized electron carrier = 3-oxo-24-ethyl-cholest-4,24-dien-26-oyl-CoA + reduced two electron carrier
   note: natural substrates, generic
   ids: MetaCyc RXN-12784
-  (EC 4.2.1): 22-hydroxy-3-oxochol-4-en-24-oyl-CoA = 3-oxochol-4,22-dien-24-oyl-CoA + H2O
   note: natural substrates
   ids: MetaCyc RXN-12708
-  (EC 1.1.1): 22-hydroxy-3-oxochol-4-en-24-oyl-CoA + NAD+ = 3,22-dioxochol-4-en-24-oyl-CoA + NADH + H+
   note: natural substrates
   ids: MetaCyc RXN-12709
- acetyl-CoA C-acyltransferase (EC 2.3.1.16) [Homo sapiens HADHB, SCP2, ACAA1, ACAA2; Mus musculus Hadhb, Scp2, Acaa1a, Acaa1b, Acaa2; Saccharomyces cerevisiae S288C POT1; Escherichia coli K-12 fadA, fadI; Arabidopsis thaliana KAT1, PED1, KAT5; Bacillus subtilis subsp. subtilis str. 168 fadA]: 3-oxo-23,24-bisnorchol-4-en-22-oyl-CoA + acetyl-CoA = 3,22-dioxochol-4-en-24-oyl-CoA + coenzyme A
   note: natural substrates
   ids: MetaCyc RXN-12710
-  (EC 4.2.1): 17-hydroxy-3-oxo-4-pregnane-20-carboxyl-CoA = 3-oxo-23,24-bisnorchol-4,17(20)-dien-22-oyl-CoA + H2O
   note: natural substrates
   ids: MetaCyc RXN-12744
-  (EC 2.3.1): 17-hydroxy-3-oxo-4-pregnane-20-carboxyl-CoA = androstenedione + propanoyl-CoA
   note: natural substrates
   ids: MetaCyc RXN-12745
-  (EC 6.4.1): 3-oxo-24-ethyl-cholest-4,24-dien-26-oyl-CoA + hydrogencarbonate + ATP = 3-oxo-24-(isopropanoyl)-cholest-4,24-dien-26-oyl-CoA + ADP + phosphate + H+
   note: natural substrates
   ids: MetaCyc RXN-12782
-  (EC 1.14.13): 3-oxo-24-ethyl-cholest-4-ene + dioxygen + NADH + H+ = 3-oxo-24-ethyl-26-hydroxy-cholest-4-ene + H2O + NAD+
   note: natural substrates
   ids: MetaCyc RXN-12788
- steroid DELTA-isomerase (EC 5.3.3.1) [Homo sapiens HSD3B1, HSD3B2; Mus musculus Hsd3b1, Hsd3b2, Hsd3b3, Hsd3b6]: 3-oxo-24-ethyl-cholest-5-ene = 3-oxo-24-ethyl-cholest-4-ene
   note: natural substrates
   ids: MetaCyc RXN-12790
-  (EC 6.2.1): 3,24-dioxo-cholest-4-en-26-oate + ATP + coenzyme A = 3,24-dioxocholest-4-en-26-oyl-CoA + AMP + diphosphate
   note: natural substrates
   ids: MetaCyc RXN-12780
-  (EC 6.2.1): 3-oxo-24-ethyl-cholest-4-en-26-oate + coenzyme A + ATP = 3-oxo-24-ethyl-cholest-4-en-26-oyl-CoA + AMP + diphosphate
   note: natural substrates
   ids: MetaCyc RXN-12785
-  (EC 3.1.2): 3-oxo-24-(isopropanoyl)-cholest-4,24-dien-26-oyl-CoA + H2O = 3,24-dioxo-cholest-4-en-26-oate + propanoyl-CoA
   note: natural substrates
   ids: MetaCyc RXN-12781
-  (EC 1.1.1): 3-oxo-24-ethyl-26-hydroxy-cholest-4-ene + NAD+ = 3-oxo-24-ethyl-26-al-cholest-4-ene + NADH + H+
   note: natural substrates
   ids: MetaCyc RXN-12787
-  (EC 1.2.1): 3-oxo-24-ethyl-26-al-cholest-4-ene + NAD+ + H2O = 3-oxo-24-ethyl-cholest-4-en-26-oate + NADH + H+
   note: natural substrates
   ids: MetaCyc RXN-12786
Gene names in square brackets are Swiss-Prot proteins with that EC number.

Pathway: sitosterol degradation to androstenedione (MetaCyc pathway; reactions matched in BKMS-react)